MNXR119767: C-phycoerythrin cysteine-84 phycoerythrobilin lyase

Reaction: (3E)-phycoerythrobilin (MNXM1100855) + an apo-[C-phycoerythrin alpha-subunit] (MNXM148905) = a [C-phycoerythrin alpha-subunit]-Cys82-phycoerythrobilin (MNXM148693)
Mass and charge balanced.
Compounds:
- (3E)-phycoerythrobilin (MNXM1100855; metacycM:CPD-17223), C33H36N4O6, charge -2, SMILES C=CC1=C(C)[C@@H](CC2=N/C(=C\C3=C(CCC(=O)[O-])C(C)=C(/C=C4\NC(=O)[C@H](C)\C4=C/C)N3)C(CCC(=O)[O-])=C2C)NC1=O
- an apo-[C-phycoerythrin alpha-subunit] (MNXM148905; metacycM:Apo-alpha-C-phycoerythrins), C3H5NOS*2, charge 0, SMILES [*]N[C@@H](CS)C([*])=O
- a [C-phycoerythrin alpha-subunit]-Cys82-phycoerythrobilin (MNXM148693; metacycM:alpha-C-phycoerythrins-PEB84), C36H41N5O7S*2, charge -2, SMILES [*]N[C@@H](CSC(C)C1=C(C)C(=O)N[C@H]1CC1=C(C)C(CCC(=O)[O-])=C(/C=C2\N=C(C[C@H]3NC(=O)C(C=C)=C3C)C(C)=C2CCC(=O)[O-])N1)C([*])=O
EC numbers: 4.4.1.39 (C-phycoerythrin alpha-cysteine-82 phycoerythrobilin lyase)

The same reaction in each source database:
- MetaCyc RXN-15997 (C-phycoerythrin cysteine-84 phycoerythrobilin lyase; cpeY (gene name)): a [C-phycoerythrin alpha-subunit]-Cys82-phycoerythrobilin <= an apo-[C-phycoerythrin alpha-subunit] + (3E)-phycoerythrobilin
